Candidate Homo sapiens genes, from OCR of the figure and alias matching: PRL, CRH, GC, INS

Caption: Regulation of milk protein synthesis in bovine mammary gland. The Figure outlines the main significant pathways and cellular functions related to genes associated with milk proteins in bovine mammary gland, including: (i) the regulation of ion and cation transmembrane transport, which is related to the ability of casein micelles to allow transport of calcium phosphate into milk and prevent the formation of calcified, proteinaceous deposits containing amyloid fibrils; and (ii) hormonal and neuronal signaling, particularly through the concerted action of prolactin (PRL), glucocorticoids (GC) and insulin (INS), which are responsible for the regulation of milk protein contents. PIH: prolactin-inhibiting hormone; CRH: corticotropin-releasing hormone; ACTH: adrenocorticotropic hormone. This figure was partly created using images provided by Servier Medical Art (http://www.servier.com/Powerpoint-image-bank/).
Paper: Integration of GWAS, pathway and network analyses reveals novel mechanistic insights into the synthesis of milk proteins in dairy cows. Sara Pegolo, et al. Sci Rep. 2018;8:566. PMC5766549, F6
Pathway figure: Milk protein synthesis in bovine mammary gland
